BioModels BIOMD0000000958: Ndairou2020 - early-stage transmission dynamics of COVID-19 in Wuhan

Organism: Severe acute respiratory syndrome coronavirus 2; Homo sapiens
Publication: PMID 32341628
Annotated as: DOID:0080600

We propose a compartmental mathematical model for the spread of the COVID-19 disease with special focus on the transmissibility of super-spreaders individuals. We compute the basic reproduction number threshold, we study the local stability of the disease free equilibrium in terms of the basic reproduction number, and we investigate the sensitivity of the model with respect to the variation of each one of its parameters. Numerical simulations show the suitability of the proposed COVID-19 model for the outbreak that occurred in Wuhan, China

Compartments: Wuhan (size 1) NCIT:C16428, NCIT:C25632

Species
- Susceptible: initial 43994; NCIT:C171133
- Exposed: initial 0; NCIT:C171133
- Infectious: initial 1; NCIT:C171133; NCIT:C171549
- Super_spreaders: initial 5; NCIT:C171133; NCIT:C49508
- Asymptomatic: initial 0; NCIT:C171133
- Hospitalised: initial 0; NCIT:C171133; NCIT:C25179
- Recovered: initial 0; NCIT:C25746; NCIT:C171133
- Fatalities: initial 0; NCIT:C171133; NCIT:C28554

Reactions
1. Susceptible_to_Exposed: Susceptible => Exposed
   modifiers: Infectious (raises the rate), Hospitalised (raises the rate), Super_spreaders (raises the rate)
   rate = Wuhan * Rate_Law_for_R1(beta, Infectious, Susceptible, N, l, Hospitalised, beta_prime, Super_spreaders)
   NCIT:C171133
2. Exposed_to_Asymptomatic: Exposed => Asymptomatic
   rate = Wuhan * Rate_Law_for_R2(kappa, rho1, rho2, Exposed)
   NCIT:C128320, NCIT:C171133
3. Exposed_to_Superspreaders: Exposed => Super_spreaders
   rate = Wuhan * Rate_Law_for_R3(kappa, rho2, Exposed)
   NCIT:C171133, NCIT:C128320, NCIT:C25227
4. Exposed_to_Infectious: Exposed => Infectious
   rate = Wuhan * Rate_Law_for_R4(kappa, rho1, Exposed)
   NCIT:C128320, NCIT:C171133
5. Superspreaders_to_Fatalities: Super_spreaders => Fatalities
   rate = Wuhan * delta_p * Super_spreaders
   NCIT:C171133, NCIT:C28554
6. Superspreaders_to_Hospitalised: Super_spreaders => Hospitalised
   rate = Wuhan * gamma_a * Super_spreaders
   NCIT:C171133, NCIT:C25179
7. Superspreaders_to_Recovered: Super_spreaders => Recovered
   rate = Wuhan * gamma_i * Super_spreaders
   NCIT:C171133, NCIT:C25746
8. Infectious_to_Fatalities: Infectious => Fatalities
   rate = Wuhan * delta_i * Infectious
   NCIT:C28554, NCIT:C171133
9. Infectious_to_Hospitalised: Infectious => Hospitalised
   rate = Wuhan * gamma_a * Infectious
   NCIT:C171133, NCIT:C25179
10. Infectious_To_Recovered: Infectious => Recovered
   rate = Wuhan * gamma_i * Infectious
   NCIT:C171133, NCIT:C25746
11. Hospitalised_to_Recovered: Hospitalised => Recovered
   rate = Wuhan * gamma_r * Hospitalised
   NCIT:C25746, NCIT:C171133
12. Hospitalised_to_Fatalities: Hospitalised => Fatalities
   rate = Wuhan * delta_h * Hospitalised
   NCIT:C171133, NCIT:C28554

Rules and equations
- Confimed_cases = Infectious + Super_spreaders + Hospitalised

Functions
- Rate_Law_for_R4(kappa, rho1, E) = kappa * rho1 * E
- Rate_Law_for_R3(kappa, rho2, E) = kappa * rho2 * E
- Rate_Law_for_R1(beta, I, S, N, l, H, beta_prime, P) = beta * I * S / N + l * beta * H * S / N + beta_prime * P * S / N
- Rate_Law_for_R2(kappa, rho1, rho2, E) = kappa * (1 - rho1 - rho2) * E

Parameters
beta = 2.8 1/d; beta_prime = 7.65 1/d; rho1 = 0.58 dimensionless; rho2 = 0.001 dimensionless; l = 1.56 dimensionless; kappa = 0.25 1/d; gamma_a = 0.94 1/d; gamma_i = 0.27 1/d; gamma_r = 0.5 1/d; delta_i = 0.035 1/d; delta_p = 1 1/d; delta_h = 0.085 1/d
N = 44000 #

Initial assignments
- Susceptible = N - Infectious - Super_spreaders